2'-OH-BDE68 (cpd33833) in ModelSEED biochemistry

formula C12H5Br4O2, charge -1, mass 500.786; SMILES [O-]c1c(Br)cc(Br)cc1Oc1ccc(Br)cc1Br; InChIKey QEPYTQFGTBSZQY-UHFFFAOYSA-M

Synonyms: 2,4-dibromo-6-(2,4-dibromophenoxy)phenol; 2OH-BDE68

MetaCyc CPD-20585

Formed in:
- O2 + H+ + 2 2,4-Dibromophenol + 2 Reduced-ferredoxins <=> 2 H2O + 2 Oxidized-ferredoxins + 2'-OH-BDE68 (rxn44293)
Consumed in:
- S-Adenosyl-L-methionine + 2'-OH-BDE68 <=> S-Adenosyl-homocysteine + 1,5-dibromo-3-(2,4-dibromophenoxy)-2-methoxybenzene (rxn46030)